Curated chemical-gene interactions, Comparative Toxicogenomics Database (part 8 of 22)
Organism: Rattus norvegicus

- Resveratrol inhibits the reaction [the compound deficiency results in increased expression of INSR protein] (PMID 25352008)
- Deferoxamine inhibits the reaction [[the compound deficiency co-treated with Glucose deficiency] results in increased activity of IREB2 protein] (PMID 16135072)
- [the compound deficiency co-treated with Glucose deficiency] results in increased activity of IREB2 protein (PMID 16135072)
- [dan-shen root extract co-treated with Andrographis paniculata extract] inhibits the reaction [[the compound deficiency co-treated with Blood Glucose deficiency co-treated with Particulate Matter] results in decreased expression of IRF7 mRNA] (PMID 33729688)
- [the compound deficiency co-treated with Blood Glucose deficiency co-treated with Particulate Matter] results in decreased expression of IRF7 mRNA (PMID 33729688)
- [dan-shen root extract co-treated with Andrographis paniculata extract] inhibits the reaction [[the compound deficiency co-treated with Blood Glucose deficiency co-treated with Particulate Matter] results in decreased expression of IRGM mRNA] (PMID 33729688)
- [the compound deficiency co-treated with Blood Glucose deficiency co-treated with Particulate Matter] results in decreased expression of IRGM mRNA (PMID 33729688)
- [dan-shen root extract co-treated with Andrographis paniculata extract] inhibits the reaction [[the compound deficiency co-treated with Blood Glucose deficiency co-treated with Particulate Matter] results in decreased expression of ISG15 mRNA] (PMID 33729688)
- [the compound deficiency co-treated with Blood Glucose deficiency co-treated with Particulate Matter] results in decreased expression of ISG15 mRNA (PMID 33729688)
- [the compound deficiency co-treated with Blood Glucose deficiency co-treated with Particulate Matter] results in decreased expression of ISG20 mRNA (PMID 33729688)
- [the compound deficiency co-treated with Blood Glucose deficiency co-treated with Particulate Matter] results in increased expression of ITGA2 mRNA (PMID 33729688)
- Quercetin inhibits the reaction [the compound deficiency results in increased expression of ITGA5 protein] (PMID 26476374)
- [the compound deficiency co-treated with Blood Glucose deficiency co-treated with Particulate Matter] results in increased expression of ITGAD mRNA (PMID 33729688)
- [the compound deficiency co-treated with Blood Glucose deficiency] results in increased expression of ITGAM protein (PMID 25727173)
- Resveratrol inhibits the reaction [[the compound deficiency co-treated with Blood Glucose deficiency] results in increased expression of ITGAM protein] (PMID 25727173)
- [the compound deficiency co-treated with Blood Glucose deficiency co-treated with Particulate Matter] results in increased expression of ITGAX mRNA (PMID 33729688)
- Quercetin inhibits the reaction [the compound deficiency results in increased expression of ITGB1 protein] (PMID 26476374)
- [the compound deficiency co-treated with Blood Glucose deficiency co-treated with Particulate Matter] results in increased expression of ITGB2 mRNA (PMID 33729688)
- [the compound deficiency co-treated with Blood Glucose deficiency co-treated with Particulate Matter] results in increased expression of ITGB7 mRNA (PMID 33729688)
- [the compound deficiency co-treated with Blood Glucose deficiency co-treated with Particulate Matter] results in decreased expression of ITGBL1 mRNA (PMID 33729688)
- [the compound deficiency co-treated with Blood Glucose deficiency co-treated with Particulate Matter] results in increased expression of JAML mRNA (PMID 33729688)
- (2-isopropyl-5-methylcyclohexyl) diphenylphosphine oxide inhibits the reaction [Apigenin inhibits the reaction [the compound deficiency results in decreased expression of KCNA5 protein]] (PMID 31930969)
- Apigenin inhibits the reaction [the compound deficiency results in decreased expression of KCNA5 protein] (PMID 31930969)
- [the compound deficiency co-treated with Blood Glucose deficiency co-treated with Particulate Matter] results in decreased expression of KCNH2 mRNA (PMID 33729688)
- [the compound deficiency co-treated with Blood Glucose deficiency co-treated with Particulate Matter] results in decreased expression of KCNIP2 mRNA (PMID 33729688)
- [the compound deficiency co-treated with SCH 442416] results in increased expression of KCNJ10 mRNA (PMID 24431311)
- [the compound deficiency co-treated with Blood Glucose deficiency co-treated with Particulate Matter] results in decreased expression of KCNJ11 mRNA (PMID 33729688)
- [the compound deficiency co-treated with SCH 442416] results in increased expression of KCNJ2 mRNA (PMID 24431311)
- [the compound deficiency co-treated with Blood Glucose deficiency co-treated with Particulate Matter] results in increased expression of KCNK6 mRNA (PMID 33729688)
- KCNMA1 mRNA alternative form results in decreased susceptibility to the compound deficiency (PMID 28090300)
- KDM1A protein results in decreased susceptibility to [the compound deficiency co-treated with Glucose deficiency] (PMID 21124846)
- [Diethylhexyl Phthalate co-treated with the compound] results in decreased expression of KDR mRNA (PMID 28576411)
- diosmetin promotes the reaction [[the compound deficiency co-treated with Blood Glucose deficiency] results in decreased expression of KEAP1 protein] (PMID 35191607)
- diosmetin promotes the reaction [[the compound deficiency co-treated with Glucose deficiency] results in decreased expression of KEAP1 protein] (PMID 35191607)
- KEAP1 protein inhibits the reaction [diosmetin inhibits the reaction [[the compound deficiency co-treated with Glucose deficiency] results in increased expression of PARP1 protein modified form]] (PMID 35191607)
- KEAP1 protein inhibits the reaction [diosmetin promotes the reaction [[the compound deficiency co-treated with Glucose deficiency] results in decreased expression of KEAP1 protein]] (PMID 35191607)
- KEAP1 protein inhibits the reaction [diosmetin promotes the reaction [[the compound deficiency co-treated with Glucose deficiency] results in increased expression of and affects the localization of NFE2L2 protein]] (PMID 35191607)
- NFE2L2 protein promotes the reaction [diosmetin promotes the reaction [[the compound deficiency co-treated with Glucose deficiency] results in decreased expression of KEAP1 protein]] (PMID 35191607)
- [the compound deficiency co-treated with Blood Glucose deficiency] results in decreased expression of KEAP1 protein (PMID 35191607)
- [the compound deficiency co-treated with Glucose deficiency] results in decreased expression of KEAP1 protein (PMID 35191607)
- Tea inhibits the reaction [the compound deficiency results in increased expression of KEAP1 protein] (PMID 29139225)
- [dan-shen root extract co-treated with Andrographis paniculata extract] inhibits the reaction [[the compound deficiency co-treated with Blood Glucose deficiency co-treated with Particulate Matter] results in decreased expression of KIF11 mRNA] (PMID 33729688)
- [the compound deficiency co-treated with Blood Glucose deficiency co-treated with Particulate Matter] results in decreased expression of KIF11 mRNA (PMID 33729688)
- [dan-shen root extract co-treated with Andrographis paniculata extract] inhibits the reaction [[the compound deficiency co-treated with Blood Glucose deficiency co-treated with Particulate Matter] results in decreased expression of KIF20A mRNA] (PMID 33729688)
- [the compound deficiency co-treated with Blood Glucose deficiency co-treated with Particulate Matter] results in decreased expression of KIF20A mRNA (PMID 33729688)
- [the compound deficiency co-treated with Blood Glucose deficiency co-treated with Particulate Matter] results in increased expression of KIF21B mRNA (PMID 33729688)
- [dan-shen root extract co-treated with Andrographis paniculata extract] inhibits the reaction [[the compound deficiency co-treated with Blood Glucose deficiency co-treated with Particulate Matter] results in decreased expression of KIF23 mRNA] (PMID 33729688)
- [the compound deficiency co-treated with Blood Glucose deficiency co-treated with Particulate Matter] results in decreased expression of KIF23 mRNA (PMID 33729688)
- [dan-shen root extract co-treated with Andrographis paniculata extract] inhibits the reaction [[the compound deficiency co-treated with Blood Glucose deficiency co-treated with Particulate Matter] results in decreased expression of KIF4A mRNA] (PMID 33729688)
- [the compound deficiency co-treated with Blood Glucose deficiency co-treated with Particulate Matter] results in decreased expression of KIF4A mRNA (PMID 33729688)
- [the compound deficiency co-treated with Blood Glucose deficiency co-treated with Particulate Matter] results in increased expression of KIT mRNA (PMID 33729688)
- [[the compound deficiency co-treated with Glucose deficiency] results in increased susceptibility to Carvedilol] which results in decreased expression of KLF13 mRNA (PMID 29122578)
- epigallocatechin gallate inhibits the reaction [the compound deficiency results in decreased expression of KLF4 mRNA] (PMID 28478070)
- epigallocatechin gallate inhibits the reaction [the compound deficiency results in decreased expression of KLF4 protein] (PMID 28478070)
- KLF4 protein promotes the reaction [epigallocatechin gallate inhibits the reaction [the compound deficiency results in decreased expression of MFN2 mRNA]] (PMID 28478070)
- KLF4 protein promotes the reaction [epigallocatechin gallate inhibits the reaction [the compound deficiency results in decreased expression of MFN2 protein]] (PMID 28478070)
- [the compound deficiency co-treated with Blood Glucose deficiency co-treated with Particulate Matter] results in decreased expression of KLHDC8B mRNA (PMID 33729688)
- [dan-shen root extract co-treated with Andrographis paniculata extract] inhibits the reaction [[the compound deficiency co-treated with Blood Glucose deficiency co-treated with Particulate Matter] results in decreased expression of KLRK1 mRNA] (PMID 33729688)
- [the compound deficiency co-treated with Blood Glucose deficiency co-treated with Particulate Matter] results in decreased expression of KLRK1 mRNA (PMID 33729688)
- [dan-shen root extract co-treated with Andrographis paniculata extract] inhibits the reaction [[the compound deficiency co-treated with Blood Glucose deficiency co-treated with Particulate Matter] results in decreased expression of KNSTRN mRNA] (PMID 33729688)
- [the compound deficiency co-treated with Blood Glucose deficiency co-treated with Particulate Matter] results in decreased expression of KNSTRN mRNA (PMID 33729688)
- [the compound deficiency co-treated with Blood Glucose deficiency co-treated with Particulate Matter] results in increased expression of KRT4 mRNA (PMID 33729688)
- [the compound deficiency co-treated with Blood Glucose deficiency co-treated with Particulate Matter] results in increased expression of KRT7 mRNA (PMID 33729688)
- [the compound deficiency co-treated with Blood Glucose deficiency co-treated with Particulate Matter] results in increased expression of KRT75 mRNA (PMID 33729688)
- [the compound deficiency co-treated with Blood Glucose deficiency co-treated with Particulate Matter] results in decreased expression of KY mRNA (PMID 33729688)
- [the compound deficiency co-treated with Blood Glucose deficiency co-treated with Particulate Matter] results in increased expression of LAPTM5 mRNA (PMID 33729688)
- LDHA protein results in decreased susceptibility to [the compound deficiency co-treated with Glucose deficiency] (PMID 21124846)
- [the compound deficiency co-treated with Blood Glucose deficiency co-treated with Particulate Matter] results in increased expression of LDLR mRNA (PMID 33729688)
- Quercetin inhibits the reaction [the compound deficiency results in decreased expression of LEFTY2 mRNA] (PMID 26476374)
- [dan-shen root extract co-treated with Andrographis paniculata extract] inhibits the reaction [[the compound deficiency co-treated with Blood Glucose deficiency co-treated with Particulate Matter] results in decreased expression of LGALS3BP mRNA] (PMID 33729688)
- [the compound deficiency co-treated with Blood Glucose deficiency co-treated with Particulate Matter] results in decreased expression of LGALS3BP mRNA (PMID 33729688)
- [dan-shen root extract co-treated with Andrographis paniculata extract] inhibits the reaction [[the compound deficiency co-treated with Blood Glucose deficiency co-treated with Particulate Matter] results in decreased expression of LGALS9 mRNA] (PMID 33729688)
- [the compound deficiency co-treated with Blood Glucose deficiency co-treated with Particulate Matter] results in decreased expression of LGALS9 mRNA (PMID 33729688)
- 4-chlorobenzyltetrahydroberberine inhibits the reaction [the compound deficiency results in increased expression of LHB protein] (PMID 23270704)
- acetovanillone inhibits the reaction [the compound deficiency results in increased expression of LHB protein] (PMID 23270704)
- [the compound deficiency co-treated with Blood Glucose deficiency co-treated with Particulate Matter] results in increased expression of LIF mRNA (PMID 33729688)
- [the compound deficiency co-treated with Blood Glucose deficiency co-treated with Particulate Matter] results in increased expression of LIG4 mRNA (PMID 33729688)
- [the compound deficiency co-treated with Blood Glucose deficiency co-treated with Particulate Matter] results in increased expression of LILRB2 mRNA (PMID 33729688)
- [the compound deficiency co-treated with Blood Glucose deficiency co-treated with Particulate Matter] results in increased expression of LILRB4 mRNA (PMID 33729688)
- [the compound deficiency co-treated with Blood Glucose deficiency co-treated with Particulate Matter] results in increased expression of LILRC2 mRNA (PMID 33729688)
- [the compound deficiency co-treated with Blood Glucose deficiency co-treated with Particulate Matter] results in increased expression of LITAF mRNA (PMID 33729688)
- [the compound deficiency co-treated with Blood Glucose deficiency co-treated with Particulate Matter] results in increased expression of LMBRD2 mRNA (PMID 33729688)
- [the compound deficiency co-treated with Blood Glucose deficiency co-treated with Particulate Matter] results in increased expression of LMCD1 mRNA (PMID 33729688)
- [dan-shen root extract co-treated with Andrographis paniculata extract] inhibits the reaction [[the compound deficiency co-treated with Blood Glucose deficiency co-treated with Particulate Matter] results in decreased expression of LONRF2 mRNA] (PMID 33729688)
- [the compound deficiency co-treated with Blood Glucose deficiency co-treated with Particulate Matter] results in decreased expression of LONRF2 mRNA (PMID 33729688)
- [the compound deficiency co-treated with Blood Glucose deficiency co-treated with Particulate Matter] results in increased expression of LPCAT2 mRNA (PMID 33729688)
- [the compound deficiency co-treated with Blood Glucose deficiency co-treated with Particulate Matter] results in increased expression of LRG1 mRNA (PMID 33729688)
- [the compound deficiency co-treated with Blood Glucose deficiency co-treated with Particulate Matter] results in increased expression of LRP8 mRNA (PMID 33729688)
- [the compound deficiency co-treated with Blood Glucose deficiency co-treated with Particulate Matter] results in decreased expression of LRRC14B mRNA (PMID 33729688)
- [the compound deficiency co-treated with Blood Glucose deficiency co-treated with Particulate Matter] results in decreased expression of LRRC4 mRNA (PMID 33729688)
- [the compound deficiency co-treated with Blood Glucose deficiency co-treated with Particulate Matter] results in decreased expression of LRTM2 mRNA (PMID 33729688)
- [the compound deficiency co-treated with Blood Glucose deficiency co-treated with Particulate Matter] results in decreased expression of LSAMP mRNA (PMID 33729688)
- [the compound deficiency co-treated with Blood Glucose deficiency co-treated with Particulate Matter] results in increased expression of LSP1 mRNA (PMID 33729688)
- [the compound deficiency co-treated with Blood Glucose deficiency co-treated with Particulate Matter] results in increased expression of LTB4R mRNA (PMID 33729688)
- [the compound deficiency co-treated with Blood Glucose deficiency co-treated with Particulate Matter] results in increased expression of LTBP2 mRNA (PMID 33729688)
- [the compound deficiency co-treated with Blood Glucose deficiency co-treated with Particulate Matter] results in decreased expression of LUM mRNA (PMID 33729688)
- [dan-shen root extract co-treated with Andrographis paniculata extract] inhibits the reaction [[the compound deficiency co-treated with Blood Glucose deficiency co-treated with Particulate Matter] results in decreased expression of LY6C mRNA] (PMID 33729688)
- [the compound deficiency co-treated with Blood Glucose deficiency co-treated with Particulate Matter] results in decreased expression of LY6C mRNA (PMID 33729688)
- [dan-shen root extract co-treated with Andrographis paniculata extract] inhibits the reaction [[the compound deficiency co-treated with Blood Glucose deficiency co-treated with Particulate Matter] results in decreased expression of LY6E mRNA] (PMID 33729688)
- [the compound deficiency co-treated with Blood Glucose deficiency co-treated with Particulate Matter] results in decreased expression of LY6E mRNA (PMID 33729688)
- [the compound deficiency co-treated with Blood Glucose deficiency co-treated with Particulate Matter] results in increased expression of MAB21L3 mRNA (PMID 33729688)
- [the compound deficiency co-treated with Blood Glucose deficiency co-treated with Particulate Matter] results in increased expression of MAFF mRNA (PMID 33729688)
- [the compound deficiency co-treated with Blood Glucose deficiency co-treated with Particulate Matter] results in increased expression of MALL mRNA (PMID 33729688)
- MAP2K1 protein results in increased susceptibility to the compound (PMID 10780954)
- [the compound deficiency co-treated with Blood Glucose deficiency co-treated with Particulate Matter] results in increased expression of MAP3K6 mRNA (PMID 33729688)
- [the compound deficiency co-treated with Blood Glucose deficiency co-treated with Particulate Matter] results in increased expression of MAP3K9 mRNA (PMID 33729688)
- bisphenol A diglycidyl ether inhibits the reaction [Ursolic Acid inhibits the reaction [[the compound deficiency co-treated with Blood Glucose deficiency] results in increased phosphorylation of MAPK1 protein]] (PMID 27274199)
- epigallocatechin gallate inhibits the reaction [the compound deficiency results in increased phosphorylation of MAPK1 protein] (PMID 28478070)
- ifenprodil inhibits the reaction [[the compound deficiency co-treated with Carbon Dioxide] results in decreased phosphorylation of MAPK1 protein] (PMID 24718106)
- Lovastatin inhibits the reaction [[the compound deficiency co-treated with Carbon Dioxide] results in decreased phosphorylation of MAPK1 protein] (PMID 24718106)
- MFN2 protein promotes the reaction [epigallocatechin gallate inhibits the reaction [the compound deficiency results in increased phosphorylation of MAPK1 protein]] (PMID 28478070)
- notoginsenoside R1 inhibits the reaction [[the compound deficiency co-treated with Carbon Dioxide] results in increased expression of MAPK1 mRNA] (PMID 25004876)
- notoginsenoside R1 inhibits the reaction [[the compound deficiency co-treated with Carbon Dioxide] results in increased phosphorylation of MAPK1 protein] (PMID 25004876)
- [the compound deficiency co-treated with Blood Glucose deficiency] results in increased phosphorylation of MAPK1 protein (PMID 27274199)
- [[the compound deficiency co-treated with Blood Glucose deficiency] results in increased susceptibility to SB 239063] which results in increased phosphorylation of MAPK1 protein (PMID 26116440)
- [the compound deficiency co-treated with Carbon Dioxide] results in decreased phosphorylation of MAPK1 protein (PMID 24718106)
- [the compound deficiency co-treated with Carbon Dioxide] results in increased expression of MAPK1 mRNA (PMID 25004876)
- [the compound deficiency co-treated with Carbon Dioxide] results in increased phosphorylation of MAPK1 protein (PMID 25004876)
- Ursolic Acid inhibits the reaction [[the compound deficiency co-treated with Blood Glucose deficiency] results in increased phosphorylation of MAPK1 protein] (PMID 27274199)
- Estradiol inhibits the reaction [[the compound deficiency co-treated with the compound] inhibits the reaction [MAPK11 protein binds to SOD2 protein]] (PMID 24465521)
- Estradiol inhibits the reaction [[the compound deficiency co-treated with the compound] results in decreased activity of MAPK11 protein] (PMID 24465521)
- [the compound deficiency co-treated with the compound] inhibits the reaction [MAPK11 protein binds to SOD2 protein] (PMID 24465521)
- [the compound deficiency co-treated with the compound] results in decreased activity of MAPK11 protein (PMID 24465521)
- bisphenol A diglycidyl ether inhibits the reaction [Ursolic Acid inhibits the reaction [[the compound deficiency co-treated with Blood Glucose deficiency] results in increased phosphorylation of MAPK3 protein]] (PMID 27274199)
- epigallocatechin gallate inhibits the reaction [the compound deficiency results in increased phosphorylation of MAPK3 protein] (PMID 28478070)
- ifenprodil inhibits the reaction [[the compound deficiency co-treated with Carbon Dioxide] results in decreased phosphorylation of MAPK3 protein] (PMID 24718106)
- Lovastatin inhibits the reaction [[the compound deficiency co-treated with Carbon Dioxide] results in decreased phosphorylation of MAPK3 protein] (PMID 24718106)
- MFN2 protein promotes the reaction [epigallocatechin gallate inhibits the reaction [the compound deficiency results in increased phosphorylation of MAPK3 protein]] (PMID 28478070)
- notoginsenoside R1 inhibits the reaction [[the compound deficiency co-treated with Carbon Dioxide] results in increased expression of MAPK3 mRNA] (PMID 25004876)
- notoginsenoside R1 inhibits the reaction [[the compound deficiency co-treated with Carbon Dioxide] results in increased phosphorylation of MAPK3 protein] (PMID 25004876)
- [the compound deficiency co-treated with Blood Glucose deficiency] results in increased phosphorylation of MAPK3 protein (PMID 27274199)
- [[the compound deficiency co-treated with Blood Glucose deficiency] results in increased susceptibility to SB 239063] which results in increased phosphorylation of MAPK3 protein (PMID 26116440)
- [the compound deficiency co-treated with Carbon Dioxide] results in decreased phosphorylation of MAPK3 protein (PMID 24718106)
- [the compound deficiency co-treated with Carbon Dioxide] results in increased expression of MAPK3 mRNA (PMID 25004876)
- [the compound deficiency co-treated with Carbon Dioxide] results in increased phosphorylation of MAPK3 protein (PMID 25004876)
- Ursolic Acid inhibits the reaction [[the compound deficiency co-treated with Blood Glucose deficiency] results in increased phosphorylation of MAPK3 protein] (PMID 27274199)
- bisphenol A diglycidyl ether inhibits the reaction [Ursolic Acid inhibits the reaction [[the compound deficiency co-treated with Blood Glucose deficiency] results in increased phosphorylation of MAPK8 protein]] (PMID 27274199)
- [the compound deficiency co-treated with Blood Glucose deficiency] results in increased phosphorylation of MAPK8 protein (PMID 27274199)
- Tacrolimus inhibits the reaction [the compound deficiency results in increased activity of MAPK8 protein] (PMID 12892836)
- Ursolic Acid inhibits the reaction [[the compound deficiency co-treated with Blood Glucose deficiency] results in increased phosphorylation of MAPK8 protein] (PMID 27274199)
- bisphenol A diglycidyl ether inhibits the reaction [Ursolic Acid inhibits the reaction [[the compound deficiency co-treated with Blood Glucose deficiency] results in increased phosphorylation of MAPK9 protein]] (PMID 27274199)
- [the compound deficiency co-treated with Blood Glucose deficiency] results in increased phosphorylation of MAPK9 protein (PMID 27274199)
- Ursolic Acid inhibits the reaction [[the compound deficiency co-treated with Blood Glucose deficiency] results in increased phosphorylation of MAPK9 protein] (PMID 27274199)
- [the compound deficiency co-treated with Blood Glucose deficiency co-treated with Particulate Matter] results in increased expression of MASP2 mRNA (PMID 33729688)
- [the compound deficiency co-treated with Blood Glucose deficiency co-treated with Particulate Matter] results in increased expression of MATK mRNA (PMID 33729688)
- [the compound deficiency co-treated with Blood Glucose deficiency co-treated with Particulate Matter] results in decreased expression of MAVS mRNA (PMID 33729688)
- [the compound deficiency co-treated with Blood Glucose deficiency co-treated with Particulate Matter] results in increased expression of MCEMP1 mRNA (PMID 33729688)
- [the compound deficiency co-treated with Blood Glucose deficiency co-treated with Particulate Matter] results in increased expression of MCTP2 mRNA (PMID 33729688)
- [the compound deficiency co-treated with Blood Glucose deficiency co-treated with Particulate Matter] results in increased expression of MDFI mRNA (PMID 33729688)
- [the compound deficiency co-treated with Blood Glucose deficiency co-treated with Particulate Matter] results in increased expression of MED1 mRNA (PMID 33729688)
- [the compound deficiency co-treated with Blood Glucose deficiency co-treated with Particulate Matter] results in increased expression of METTL1 mRNA (PMID 33729688)
- MFAP3 protein results in decreased susceptibility to [the compound deficiency co-treated with Glucose deficiency] (PMID 21124846)
- [the compound deficiency co-treated with Blood Glucose deficiency co-treated with Particulate Matter] results in decreased expression of MFAP4 mRNA (PMID 33729688)
- [[the compound deficiency co-treated with Blood Glucose deficiency] results in increased susceptibility to 6-(5-((cyclopropylamino)carbonyl)-3-fluoro-2-methylphenyl)-N-(2,2-dimethylprpyl)-3-pyridinecarboxamide] which results in decreased expression of MFF protein (PMID 26116440)
- [[the compound deficiency co-treated with Blood Glucose deficiency] results in increased susceptibility to SB 239063] which results in decreased expression of MFF protein (PMID 26116440)
- Atorvastatin inhibits the reaction [[the compound deficiency co-treated with Blood Glucose deficiency] results in decreased expression of MFN2 protein] (PMID 24721408)
- breviscapine inhibits the reaction [[the compound deficiency co-treated with Blood Glucose deficiency] results in increased expression of MFN2 mRNA] (PMID 27363631)
- breviscapine inhibits the reaction [[the compound deficiency co-treated with Blood Glucose deficiency] results in increased expression of MFN2 protein] (PMID 27363631)
- dorsomorphin inhibits the reaction [sappanone A inhibits the reaction [[the compound deficiency co-treated with the compound] results in decreased expression of MFN2 protein]] (PMID 34358556)
- epigallocatechin gallate inhibits the reaction [the compound deficiency results in decreased expression of MFN2 mRNA] (PMID 28478070)
- epigallocatechin gallate inhibits the reaction [the compound deficiency results in decreased expression of MFN2 protein] (PMID 28478070)
- ginsenoside Rg1 inhibits the reaction [the compound deficiency results in decreased expression of MFN2 mRNA] (PMID 26593335)
- ginsenoside Rg1 inhibits the reaction [the compound deficiency results in decreased expression of MFN2 protein] (PMID 26593335)
- MFN2 protein inhibits the reaction [[the compound deficiency co-treated with Blood Glucose deficiency] results in decreased chemical synthesis of Adenosine Triphosphate] (PMID 24898700)
- MFN2 protein inhibits the reaction [[the compound deficiency co-treated with Blood Glucose deficiency] results in increased chemical synthesis of Reactive the compound Species] (PMID 24898700)
- [the compound deficiency co-treated with Blood Glucose deficiency] results in decreased expression of MFN2 mRNA (PMID 24898700)
- [the compound deficiency co-treated with Blood Glucose deficiency] results in decreased expression of MFN2 protein (PMID 24721408, 24898700)
- [the compound deficiency co-treated with Blood Glucose deficiency] results in increased expression of MFN2 mRNA (PMID 27363631)
- [the compound deficiency co-treated with Blood Glucose deficiency] results in increased expression of MFN2 protein (PMID 27363631)
- [the compound deficiency co-treated with Glucose deficiency] results in decreased expression of MFN2 protein (PMID 36806343)
- [the compound deficiency co-treated with the compound] results in decreased expression of MFN2 protein (PMID 34358556)
- the compound deficiency inhibits the reaction [Glucose results in increased expression of MFN2 protein] (PMID 27684054)
- qishen yiqi inhibits the reaction [[the compound deficiency co-treated with Glucose deficiency] results in decreased expression of MFN2 protein] (PMID 36806343)
- Rosiglitazone inhibits the reaction [[the compound deficiency co-treated with Blood Glucose deficiency] results in decreased expression of MFN2 mRNA] (PMID 24898700)
- Rosiglitazone inhibits the reaction [[the compound deficiency co-treated with Blood Glucose deficiency] results in decreased expression of MFN2 protein] (PMID 24898700)

Compound: Oxygen (MeSH D010100)
